Formation of sulfur-containing cyclic ketimines sharing the same metabolic pathway; CBS - cystathionine-Beta-synthase; GTK - glutamine transaminase K (Modified from K
An Overview of Sulfur-Containing Compounds Originating from Natural Metabolites: Lanthionine Ketimine and its Analogues. Dunxin Shen, et al. Anal Biochem. ;591:113543-113543. PMC6953251, F2

Formation of sulfur-containing cyclic ketimines sharing the same metabolic pathway; CβS - cystathionine-β-synthase; GTK - glutamine transaminase K (Modified from K. Hensley, T.T. Denton, Alternative functions of the brain transsulfuration pathway represent an underappreciated aspect of brain redox biochemistry with significant potential for therapeutic engagement [])
